Organism: Brevibacterium linens BL2
Source: RegPrecise 3
Regulator type: Transcription factor
Regulation mode: activator
Size: 2 genes in 1 operons
Method: comparative genomics reconstruction; positions are relative to the first gene's start codon

Regulated operons:
- pdxS-pdxT. Site: ATACTGGCCT-(14)-TTTCTGGCAC-(7)-GGGCCACCGG at -135 (score 8.1). Genes: pdxS (BlinB01003388): Pyridoxine biosynthesis glutamine amidotransferase, synthase subunit (EC 2.4.2.-); pdxT (BlinB01003389): Pyridoxine biosynthesis glutamine amidotransferase, glutaminase subunit (EC 2.4.2.-).

Regulon: PdxR regulon
Biological process: Pyridoxine biosynthesis
Effector: Pyridoxal-5-phosphate
Regulator family: GntR/MocR
Regulator locus tag: BlinB01003387
Regulog: PdxR - Micrococcineae
